Organism: Homo sapiens

Steps in order:

Step 1: Synthesis of SARS-CoV-1 minus strand subgenomic mRNAs by template switching
Equation: NTP(4-) [cytosol] + SARS-CoV-1 gRNA:RTC [double membrane vesicle viral factory outer membrane] → SARS-CoV-1 minus strand subgenomic mRNAs:RTC [double membrane vesicle viral factory outer membrane] + PPi [cytosol]
Catalyst: SARS-CoV-1 gRNA:RTC [double membrane vesicle viral factory outer membrane], RNA-directed RNA polymerase activity (active unit: nsp12 (rep)) (EC 2.7.7.48)
Positive regulators: N(2-422) [cytosol]
SARS-CoV-1 encodes eight subgenomic RNAs, mRNA2 to mRNA9. mRNA1 corresponds to the genomic RNA. The 5' and 3' ends of subgenomic RNAs are identical, in accordance with the template switch model of coronavirus RNA transcription (Snijder et al. 2003, Thiel et al. 2003, Yount et al. 2003). Therefore, consistent with this and the studies of the murine hepatitis virus (MHV), which is closely related to SARS-CoV-1, genomic positive strand RNA is first transcribed into negative sense (minus strand) subgenomic mRNAs, that subsequently serve as templates for the synthesis of positive strand subgenomic mRNAs. Negative-sense virus RNAs are present in much smaller amounts than positive-sense RNAs (Irigoyen et al. 2016). Each subgenomic RNA contains a leader transcription regulatory sequence (leader TRS) that is identical to the leader of the genome, appended via polymerase “jumping” during negative strand synthesis to the body transcription regulatory sequence (body TRS), a short, AU-rich motif of about 10 nucleotides found upstream of each ORF that is destined to become 5' proximal in one of the subgenome-length mRNAs. The 3' and 5'UTRs may interact through RNA–RNA and/or RNA–protein plus protein–protein interactions to promote circularization of the coronavirus genome, placing the elongating minus strand in a favorable topology for leader-body joining. The host protein PABP was found to bind to the coronavirus 3' poly(A) tail and to interact with the host protein eIF-4G, a component of the three-subunit complex that binds to mRNA cap structures, which may promote the circularization of the coronavirus genome. Two viral proteins that bind to the coronavirus 5'UTR, the N protein and nsp1, may play a role in template switching. The poly(A) tail is necessary for the initiation of minus-strand RNA synthesis at the 3' end of genomic RNA. For review, please refer to Sawicki et al. 2007 and Yang and Leibowitz 2015.
Where:
  NTP(4-) = nucleoside 5'-triphoshate(4-)
  SARS-CoV-1 gRNA:RTC = complex of RTC, cap-1, polyadenylated SARS coronavirus genomic RNA (plus strand) (NC_004718.3)
  RTC = complex of nsp16:nsp10, nsp3:nsp4:nsp6, nsp7:nsp8:nsp12:nsp14:nsp10:nsp13:nsp15
  nsp16:nsp10 = complex of nsp10, pp1ab-nsp16 (rep)(6776-7073)
  nsp10 = any of nsp10 (1a), nsp10 (rep)
  nsp3:nsp4:nsp6 = complex of nsp3:nsp4, nsp6
  nsp3:nsp4 = complex of nsp3, nsp4
  nsp3 = any of PL-PRO (1a) {N-glycosylated residue}, PL-PRO (rep) {N-glycosylated residue}
  nsp4 = any of pp1a-nsp4, pp1ab-nsp4 (rep)(2741-3240) {N-glycosylated residue at 2871}
  pp1a-nsp4: with N-glycosylated residue at 2871
  nsp6 = any of nsp6 (1a), nsp6 (rep)
  nsp7:nsp8:nsp12:nsp14:nsp10:nsp13:nsp15 = complex of nsp7:nsp8:nsp12:nsp14:nsp10:nsp13, nsp15 hexamer
  nsp7:nsp8:nsp12:nsp14:nsp10:nsp13 = complex of nsp7:nsp8:nsp12:nsp14:nsp10, Helicase (rep)(5302-5902)
  nsp7:nsp8:nsp12:nsp14:nsp10 = complex of Minimal RTC, nsp10:nsp14
  Minimal RTC = complex of nsp7:nsp8, nsp12 (rep), Non-structural protein 8
  nsp7:nsp8 = complex of Non-structural protein 8, Non-structural protein 7
  Non-structural protein 8 = any of nsp8 (1a), nsp8 (rep)
  Non-structural protein 7 = any of nsp7 (1a), nsp7 (rep)
  nsp10:nsp14 = complex of pp1ab-nsp14 (rep)(5903-6429), nsp10
  nsp15 hexamer = complex of 6 pp1ab-nsp15 (rep)(6430-6775)
  cap-1, polyadenylated SARS coronavirus genomic RNA (plus strand) (NC_004718.3): with 5'-end (N7-methyl 5'-triphospho-guanosine)-(2'-O-methyl-adenosine)(2−) residue at 1, Poly(A) at 29751
  SARS-CoV-1 minus strand subgenomic mRNAs:RTC = complex of RTC, SARS-CoV-1 minus strand subgenomic mRNAs
  SARS-CoV-1 minus strand subgenomic mRNAs = any of mRNA2 minus strand (NC_004718.3), mRNA3 minus strand (NC_004718.3), mRNA4 minus strand (NC_004718.3), mRNA5 minus strand (NC_004718.3), mRNA6 minus strand (NC_004718.3), mRNA7 minus strand (NC_004718.3), mRNA8 minus strand (NC_004718.3), mRNA9 minus strand (NC_004718.3)
References, PMID: 16928755, 12917450, 25736566, 26919232, 12927536, 14569023
Leads to: step 2

Step 2: Synthesis of SARS-CoV-1 plus strand subgenomic mRNAs
Equation: NTP(4-) [cytosol] + SARS-CoV-1 minus strand subgenomic mRNAs:RTC [double membrane vesicle viral factory outer membrane] → SARS-CoV-1 plus strand subgenomic mRNAs:RTC [double membrane vesicle viral factory outer membrane] + PPi [cytosol]
Catalyst: SARS-CoV-1 minus strand subgenomic mRNAs:RTC [double membrane vesicle viral factory outer membrane], RNA-directed RNA polymerase activity (active unit: nsp12 (rep)) (EC 2.7.7.48)
SARS-CoV-1 encodes eight subgenomic RNAs, mRNA2 to mRNA9. mRNA1 corresponds to the genomic RNA. mRNA2 encodes the S protein. mRNA3 is bicistronic and encodes proteins 3a and 3b. mRNA4 encodes the E protein. mRNA5 encodes the M protein. mRNA6 encodes the protein 6. mRNA7, mRNA8 and mRNA9 are bicistronic, with mRNA7 encoding proteins 7a and 7b, mRNA8 encoding proteins 8a and 8b, and mRNA 9 encoding proteins 9a and N. The 5' and 3' ends of subgenomic RNAs are identical, in accordance with the template switch model of coronavirus RNA transcription (Snijder et al. 2003, Thiel et al. 2003, Yount et al. 2003). Based on studies of the murine hepatitis virus (MHV), which is closely related to SARS-CoV-1, positive-sense virus mRNAs are present at much higher amounts than negative-sense mRNAs (Irigoyen et al. 2016).
Where:
  SARS-CoV-1 plus strand subgenomic mRNAs:RTC = complex of RTC, SARS-CoV-1 plus strand subgenomic mRNAs
  SARS-CoV-1 plus strand subgenomic mRNAs = any of mRNA2 (NC_004718.3), mRNA3 (NC_004718.3), mRNA4 (NC_004718.3), mRNA5 (NC_004718.3), mRNA6 (NC_004718.3), mRNA7 (NC_004718.3), mRNA8 (NC_004718.3), mRNA9 (NC_004718.3)
References, PMID: 12917450, 26919232, 12927536, 14569023
Leads to: step 3

Step 3: nsp14 acts as a cap N7 methyltransferase to modify SARS-CoV-1 mRNAs
Equation: S-adenosyl-L-methionine [cytosol] + GTP [cytosol] + SARS-CoV-1 plus strand subgenomic mRNAs:RTC [double membrane vesicle viral factory outer membrane] + H2O [cytosol] → m7GpppA-SARS-CoV-1 plus strand subgenomic mRNAs:RTC [double membrane vesicle viral factory outer membrane] + S-adenosyl-L-homocysteine [cytosol] + Pi [cytosol] + PPi [cytosol]
Catalyst: SARS-CoV-1 plus strand subgenomic mRNAs:RTC [double membrane vesicle viral factory outer membrane], mRNA 5'-cap (guanine-N7-)-methyltransferase activity (active unit: pp1ab-nsp14 (rep)(5903-6429)) (EC 2.1.1.56)
The genomic and subgenomic (sg) mRNAs of SARS-CoV-1 coronavirus are presumed to be capped at their 5′ end, based on studies of the mouse hepatitis virus (MHV) (Lai and Stohlman 1981) and the equine torovirus (van Vliet et al. 2002). Non-structural protein 14 (nsp14) acts as an RNA guanine-N7-methyltransferase (N7-MTase) that completes the synthesis of the cap-0 on SARS-CoV-1 mRNAs. The cap-0 represents N7-methyl guanosine connected to the 5′ nucleotide through a 5′ to 5′ triphosphate linkage, and is also known as m7G cap or m7Gppp cap. The N7-MTase domain maps to the carboxy-terminal part of nsp14 (Chen et al. 2009). Cap-0 formation requires three sequential reactions catalyzed by RNA triphosphatase (TPase), guanylyltransferase (GTase), and N7-MTase. There is no evidence that nsp14 possesses TPase and GTase activities, and no other SARS-CoV-1 proteins with these activities have been identified, so the identities of the enzymes that mediate these required steps remain unknown. Based on the study of the human coronavirus 229E, non-structural protein 13 (nsp13) may have a TPase activity in addition to its established helicase activity (Ivanov and Ziebuhr 2004).
Where:
  S-adenosyl-L-methionine = S-adenosyl-L-methionine zwitterion
  m7GpppA-SARS-CoV-1 plus strand subgenomic mRNAs:RTC = complex of RTC, cap-0-SARS-CoV-1 plus strand subgenomic mRNAs
  cap-0-SARS-CoV-1 plus strand subgenomic mRNAs = any of m7GpppA-mRNA2 (NC_004718.3), m7GpppA-mRNA3 (NC_004718.3), m7GpppA-mRNA4 (NC_004718.3), m7GpppA-mRNA5 (NC_004718.3), m7GpppA-mRNA6 (NC_004718.3), m7GpppA-mRNA7 (NC_004718.3), m7GpppA-mRNA8 (NC_004718.3), m7GpppA-mRNA9 (NC_004718.3)
  m7GpppA-mRNA2 (NC_004718.3): with 7-methylguanosine 5'-triphosphate(2−) group at 1
  m7GpppA-mRNA3 (NC_004718.3): with 7-methylguanosine 5'-triphosphate(2−) group at 1
  m7GpppA-mRNA4 (NC_004718.3): with 7-methylguanosine 5'-triphosphate(2−) group at 1
  m7GpppA-mRNA5 (NC_004718.3): with 7-methylguanosine 5'-triphosphate(2−) group at 1
  m7GpppA-mRNA6 (NC_004718.3): with 7-methylguanosine 5'-triphosphate(2−) group at 1
  m7GpppA-mRNA7 (NC_004718.3): with 7-methylguanosine 5'-triphosphate(2−) group at 1
  m7GpppA-mRNA8 (NC_004718.3): with 7-methylguanosine 5'-triphosphate(2−) group at 1
  m7GpppA-mRNA9 (NC_004718.3): with 7-methylguanosine 5'-triphosphate(2−) group at 1
  S-adenosyl-L-homocysteine = S-adenosyl-L-homocysteine zwitterion
References, PMID: 15220459, 6165837, 12456663, 19208801
Leads to: step 4

Step 4: nsp16 acts as a cap 2'-O-methyltransferase to modify SARS-CoV-1 mRNAs
Equation: m7GpppA-SARS-CoV-1 plus strand subgenomic mRNAs:RTC [double membrane vesicle viral factory outer membrane] + S-adenosyl-L-methionine [cytosol] → RTC [double membrane vesicle viral factory outer membrane] + S-adenosyl-L-homocysteine [cytosol] + cap-1-SARS-CoV-1 plus strand subgenomic mRNAs [cytosol]
Catalyst: m7GpppA-SARS-CoV-1 plus strand subgenomic mRNAs:RTC [double membrane vesicle viral factory outer membrane], methyltransferase cap1 activity (active unit: pp1ab-nsp16 (rep)(6776-7073)) (EC 2.1.1.57)
The subgenomic mRNAs of SARS-CoV-1 coronavirus are presumed to be capped at their 5′ ends, based on studies of the mouse hepatitis virus (MHV) (Lai and Stohlman 1981) and the equine torovirus (van Vliet et al. 2002). The non-structural protein 16 (nsp16) acts as a 2'O-methyltransferase that converts coronavirus cap-0 to cap-1, which was first demonstrated with nsp16 cloned from the feline coronavirus (FCV) (Decroly et al. 2008). Cap-0 represents N7-methyl guanosine connected to the 5′ nucleotide through a 5′ to 5′ triphosphate linkage (also known as m7G cap or m7Gppp cap). Cap-1 is generated by an additional methylation on the 2′O position of the initiating nucleotide, and is also known as m7GpppNm. The non-structural protein 10 (nsp10) acts as an activator of nsp16 and is necessary for cap-1 synthesis (Bouvet et al. 2010, Decroly et al. 2011). Coronavirus RNAs with cap-1 are protected from IFIT-mediated interferon response, as IFITs recognize unmethylated 2'-O RNAs. IFITs are interferon-induced proteins with tetratricopeptide repeats that recognize unmethylated 2'-O RNAs and act to inhibit expression of virally encoded mRNAs (Menachery et al. 2014).
Where:
  cap-1-SARS-CoV-1 plus strand subgenomic mRNAs = any of m7G(5')pppAm-mRNA2 (NC_004718.3), m7G(5')pppAm-mRNA3 (NC_004718.3), m7G(5')pppAm-mRNA4 (NC_004718.3), m7G(5')pppAm-mRNA5 (NC_004718.3), m7G(5')pppAm-mRNA6 (NC_004718.3), m7G(5')pppAm-mRNA7 (NC_004718.3), m7G(5')pppAm-mRNA8 (NC_004718.3), m7G(5')pppAm-mRNA9 (NC_004718.3)
  m7G(5')pppAm-mRNA2 (NC_004718.3): with 5'-end (N7-methyl 5'-triphospho-guanosine)-(2'-O-methyl-adenosine)(2−) residue at 1
  m7G(5')pppAm-mRNA3 (NC_004718.3): with 5'-end (N7-methyl 5'-triphospho-guanosine)-(2'-O-methyl-adenosine)(2−) residue at 1
  m7G(5')pppAm-mRNA4 (NC_004718.3): with 5'-end (N7-methyl 5'-triphospho-guanosine)-(2'-O-methyl-adenosine)(2−) residue at 1
  m7G(5')pppAm-mRNA5 (NC_004718.3): with 5'-end (N7-methyl 5'-triphospho-guanosine)-(2'-O-methyl-adenosine)(2−) residue at 1
  m7G(5')pppAm-mRNA6 (NC_004718.3): with 5'-end (N7-methyl 5'-triphospho-guanosine)-(2'-O-methyl-adenosine)(2−) residue at 1
  m7G(5')pppAm-mRNA7 (NC_004718.3): with 5'-end (N7-methyl 5'-triphospho-guanosine)-(2'-O-methyl-adenosine)(2−) residue at 1
  m7G(5')pppAm-mRNA8 (NC_004718.3): with 5'-end (N7-methyl 5'-triphospho-guanosine)-(2'-O-methyl-adenosine)(2−) residue at 1
  m7G(5')pppAm-mRNA9 (NC_004718.3): with 5'-end (N7-methyl 5'-triphospho-guanosine)-(2'-O-methyl-adenosine)(2−) residue at 1
References, PMID: 18417574, 6165837, 20421945, 24478444, 12456663, 21637813
Leads to: step 5

Step 5: Polyadenylation of SARS-CoV-1 subgenomic mRNAs (plus strand)
Equation: cap-1-SARS-CoV-1 plus strand subgenomic mRNAs + ATP → m7G(5')pppAm-capped, polyadenylated SARS-CoV-1 subgenomic mRNAs (plus strand) + PPi
Location: cytosol
SARS-CoV-1 plus strand subgenomic mRNAs share a 3'UTR with the plus strand genomic RNA, and as this 3'UTR possesses a polyadenylation signal, they undergo polyadenylation by an undetermined viral RNA polymerase, possibly nsp8 or nsp12 (Spagnolo and Hogue 2000, Peng et al. 2016, Tvarogova et al. 2019).
Where:
  m7G(5')pppAm-capped, polyadenylated SARS-CoV-1 subgenomic mRNAs (plus strand) = any of m7G(5')pppAm-capped,polyadenylated mRNA2 (NC_004718.3), m7G(5')pppAm-capped,polyadenylated mRNA3 (NC_004718.3), m7G(5')pppAm-capped,polyadenylated mRNA4 (NC_004718.3), m7G(5')pppAm-capped,polyadenylated mRNA5 (NC_004718.3), m7G(5')pppAm-capped,polyadenylated mRNA6 (NC_004718.3), m7G(5')pppAm-capped,polyadenylated mRNA7 (NC_004718.3), m7G(5')pppAm-capped,polyadenylated mRNA8 (NC_004718.3), m7G(5')pppAm-capped,polyadenylated-mRNA9 (NC_004718.3)
  m7G(5')pppAm-capped,polyadenylated mRNA2 (NC_004718.3): with 5'-end (N7-methyl 5'-triphospho-guanosine)-(2'-O-methyl-adenosine)(2−) residue at 1, Poly(A) at 29751
  m7G(5')pppAm-capped,polyadenylated mRNA3 (NC_004718.3): with 5'-end (N7-methyl 5'-triphospho-guanosine)-(2'-O-methyl-adenosine)(2−) residue at 1, Poly(A) at 29751
  m7G(5')pppAm-capped,polyadenylated mRNA4 (NC_004718.3): with 5'-end (N7-methyl 5'-triphospho-guanosine)-(2'-O-methyl-adenosine)(2−) residue at 1, Poly(A) at 29751
  m7G(5')pppAm-capped,polyadenylated mRNA5 (NC_004718.3): with 5'-end (N7-methyl 5'-triphospho-guanosine)-(2'-O-methyl-adenosine)(2−) residue at 1, Poly(A) at 29751
  m7G(5')pppAm-capped,polyadenylated mRNA6 (NC_004718.3): with 5'-end (N7-methyl 5'-triphospho-guanosine)-(2'-O-methyl-adenosine)(2−) residue at 1, Poly(A) at 29751
  m7G(5')pppAm-capped,polyadenylated mRNA7 (NC_004718.3): with 5'-end (N7-methyl 5'-triphospho-guanosine)-(2'-O-methyl-adenosine)(2−) residue at 1, Poly(A) at 29751
  m7G(5')pppAm-capped,polyadenylated mRNA8 (NC_004718.3): with 5'-end (N7-methyl 5'-triphospho-guanosine)-(2'-O-methyl-adenosine)(2−) residue at 1, Poly(A) at 29751
  m7G(5')pppAm-capped,polyadenylated-mRNA9 (NC_004718.3): with 5'-end (N7-methyl 5'-triphospho-guanosine)-(2'-O-methyl-adenosine)(2−) residue at 1, Poly(A) at 29751
References, PMID: 27760233

Genes (0): 
Severe acute respiratory syndrome-related coronavirus genes: 1a, N, NC_004718.3, rep

These steps make up the pathway: Transcription of SARS-CoV-1 sgRNAs
Reactome R-HSA-9682708

Part of: SARS-CoV-1 Genome Replication and Transcription

SARS-CoV-1 encodes eight subgenomic RNAs, mRNA2 to mRNA9. mRNA1 corresponds to the genomic RNA. The 5' and 3' ends of subgenomic RNAs are identical, in accordance with the template switch model of coronavirus RNA transcription (Snijder et al. 2003, Thiel et al. 2003, Yount et al. 2003). Genomic positive strand RNA is first transcribed into negative sense (minus strand) subgenomic mRNAs by template switching. Negative sense mRNAs subsequently serve as templates for the synthesis of positive strand subgenomic mRNAs. As shown in murine hepatitis virus (MHV), which is closely related to SARS-CoV-1, negative-sense viral RNAs are present in much smaller amounts than positive-sense RNAs (Irigoyen et al. 2016). Of the eight subgenomic mRNAs of SARS-CoV-1, mRNA2 encodes the S protein, mRNA3 is bicistronic and encodes proteins 3a and 3b, mRNA4 encodes the E protein, mRNA5 encodes the M protein, mRNA6 encodes protein 6, and bicistronic mRNA7, mRNA8 and mRNA9 encode proteins 7a and 7b (mRNA7), 8a and 8b (mRNA8), and 9a and N (mRNA9), respectively (Snijder et al. 2003, Thiel et al. 2003, Yount et al. 2003). The template switch model of coronavirus involves discontinuous transcription of subgenomic RNA, with the leader body joining occurring during the synthesis of minus strand RNAs. Each subgenomic RNA contains a leader transcription regulatory sequence (leader TRS) that is identical to the leader of the genome, appended via polymerase “jumping” during negative strand synthesis to the body transcription regulatory sequence (body TRS), a short, AU-rich motif of about 10 nucleotides found upstream of each ORF that is destined to become 5' proximal in one of the subgenomic mRNAs. The 3' and 5'UTRs may interact through RNA–RNA and/or RNA–protein plus protein–protein interactions to promote circularization of the coronavirus genome, placing the elongating minus strand in a favorable topology for leader-body joining. The host protein PABP was found to bind to the coronavirus 3' poly(A) tail and to interact with the host protein eIF-4G, a component of the three-subunit complex that binds to mRNA cap structures, which may promote the circularization of the coronavirus genome. Two viral proteins that bind to the coronavirus 5'UTR, the N protein and nsp1, may play a role in template switching. The poly(A) tail is necessary for the initiation of minus-strand RNA synthesis at the 3' end of genomic RNA. Elongation of nascent minus strand RNA continues until the first functional body TRS motif is encountered. A fixed proportion of replication-transcription complexes (RTCs) will either disregard the TRS motif and continue to elongate the nascent strand or stop synthesis of the nascent minus strand and relocate to the leader TRS, extending the minus strand by copying the 5' end of the genome. The completed minus-strand RNAs then serve as templates for positive strand mRNA synthesis (reviewed by Sawicki et al. 2007, Yang and Leibowitz 2015).
References, PMID: 16928755, 12917450, 25736566, 12927536, 14569023